Data on one enzyme class from the literature (BRENDA)

Logan, C.; Mayhew, S.G. Cloning, overexpression, and characterization of peroxiredoxin and NADH peroxiredoxin reductase from Thermus aquaticus (2000), J. Biol. Chem., 275, 30019-30028.
Organisms: Thermus aquaticus, Thermus aquaticus YT-1
Natural substrates and products: peroxiredoxin and NADH:peroxiredoxin oxidoreductase together catalyze the anaerobic reduction of H2O2 [Thermus aquaticus, Thermus aquaticus YT-1]
Subunits: multimer (x * 21000, SDS-PAGE) [Thermus aquaticus]
Molecular weight: 21000 Da (x * 21000, SDS-PAGE) [Thermus aquaticus]; 235000 Da (gel filtration) [Thermus aquaticus]

Dip, P.V.; Kamariah, N.; Subramanian Manimekalai, M.S.; Nartey, W.; Balakrishna, A.M.; Eisenhaber, F.; Eisenhaber, B.; Gruber, G. Structure, mechanism and ensemble formation of the alkylhydroperoxide reductase subunits AhpC and AhpF from Escherichia coli (2014), Acta Crystallogr. Sect. D, 70, 2848-2862 .
Organisms: Escherichia coli, Escherichia coli K12
Substrates and products: NADH + H2O2 -> NAD+ + 2 H2O [Escherichia coli, Escherichia coli K12]
pH optimum: 7 (assay at) [Escherichia coli]
Temperature optimum: 25 °C (assay at) [Escherichia coli]
Crystal structure: hanging-drop vapour diffusion method at 23°C. Crystal structures of both of the subunits of EcAhpR, EcAhpF and EcAhpC, are solved. The EcAhpF structures (2.0 and 2.65 A resolution) reveal an open and elongated conformation, while that of EcAhpC (3.3 A resolution) forms a decameric ring [Escherichia coli]

Nartey, W.; Basak, S.; Kamariah, N.; Manimekalai, M.S.; Robson, S.; Wagner, G.; Eisenhaber, B.; Eisenhaber, F.; Gruber, G. NMR studies reveal a novel grab and release mechanism for efficient catalysis of the bacterial 2-Cys peroxiredoxin machinery (2015), FEBS J., 282, 4620-4638 .
Organisms: Escherichia coli, Escherichia coli K12
Reaction and mechanism: NADH + ROOH + H+ = NAD+ + H2O + ROH (proposed mechanism of H2O2 reduction for the AhpC-AhpF complex. binding mechanism in which the C terminus of AhpC wraps around the N-terminal domain, slowing the dissociation rate for an efficient electron transfer process, and a release mechanism mediated by the conformational change of the C terminus of AhpC upon reduction) [Escherichia coli]
Substrates and products: NADH + H2O2 + H+ -> NAD+ + 2 H2O [Escherichia coli, Escherichia coli K12]
Cloning: expression of residues 1-212 of the N-terminal and linker region of EcAhpF in Escherichia coli BL21 (DE3) [Escherichia coli]

Nelson, K.; Perkins, A.; Van Swearingen, A.; Hartman, S.; Brereton, A.; Parsonage, D.; Salsbury, F.; Karplus, P.; Poole, L. Experimentally dissecting the origins of peroxiredoxin catalysis (2018), Antioxid. Redox Signal., 28, 521-536 .
Organisms: Salmonella enterica subsp. enterica serovar Typhimurium, Salmonella enterica subsp. enterica serovar Typhimurium ATCC 700720
Natural substrates and products: NADH + H2O2 + H+ -> NAD+ + 2 H2O [Salmonella enterica subsp. enterica serovar Typhimurium]
Substrates and products: NADH + H2O2 -> NAD+ + H2O [Salmonella enterica subsp. enterica serovar Typhimurium, Salmonella enterica subsp. enterica serovar Typhimurium ATCC 700720]
KM: 0.00039 mM for H2O2 (pH 8.5, 30°C, mutant enzyme T43S) [Salmonella enterica subsp. enterica serovar Typhimurium]; 0.00039 mM for H2O2 (mutant enzyme T43S, at pH 8.5, temperature not specified in the publication) [Salmonella enterica subsp. enterica serovar Typhimurium]; 0.00084 mM for H2O2 (pH 8.5, 30°C, wild-type enzyme) [Salmonella enterica subsp. enterica serovar Typhimurium]; 0.00084 mM for H2O2 (wild type enzyme, at pH 8.5, temperature not specified in the publication) [Salmonella enterica subsp. enterica serovar Typhimurium]; 0.0011 mM for H2O2 (pH 8.5, 30°C, mutant enzyme T77V) [Salmonella enterica subsp. enterica serovar Typhimurium]; 0.0011 mM for H2O2 (mutant enzyme T77V, at pH 8.5, temperature not specified in the publication) [Salmonella enterica subsp. enterica serovar Typhimurium]; 0.0015 mM for H2O2 (pH 8.5, 30°C, mutant enzyme C165S) [Salmonella enterica subsp. enterica serovar Typhimurium]; 0.0015 mM for H2O2 (mutant enzyme C165S, at pH 8.5, temperature not specified in the publication) [Salmonella enterica subsp. enterica serovar Typhimurium]; 0.0027 mM for H2O2 (pH 8.0, 30°C, mutant enzyme W81F) [Salmonella enterica subsp. enterica serovar Typhimurium]; 0.0027 mM for H2O2 (mutant enzyme W81F, at pH 8.0, temperature not specified in the publication) [Salmonella enterica subsp. enterica serovar Typhimurium]; 0.014 mM for H2O2 (pH 8.5, 30°C, mutant enzyme T77I) [Salmonella enterica subsp. enterica serovar Typhimurium]; 0.014 mM for H2O2 (mutant enzyme T77I, at pH 8.5, temperature not specified in the publication) [Salmonella enterica subsp. enterica serovar Typhimurium]; 0.031 mM for H2O2 (pH 8.5, 30°C, mutant enzyme W169F) [Salmonella enterica subsp. enterica serovar Typhimurium]; 0.031 mM for H2O2 (mutant enzyme W169F, at pH 8.5, temperature not specified in the publication) [Salmonella enterica subsp. enterica serovar Typhimurium]; 0.034 mM for H2O2 (pH 8.5, 30°C, mutant enzyme T43A) [Salmonella enterica subsp. enterica serovar Typhimurium]; 0.034 mM for H2O2 (mutant enzyme T43A, at pH 8.5, temperature not specified in the publication) [Salmonella enterica subsp. enterica serovar Typhimurium]; 0.74 mM for H2O2 (pH 8.5, 30°C, mutant enzyme E49Q) [Salmonella enterica subsp. enterica serovar Typhimurium]; 0.74 mM for H2O2 (mutant enzyme E49Q, at pH 8.5, temperature not specified in the publication) [Salmonella enterica subsp. enterica serovar Typhimurium]; 1.5 mM for H2O2 (pH 8.5, 30°C, mutant enzyme R119A) [Salmonella enterica subsp. enterica serovar Typhimurium]; 1.5 mM for H2O2 (mutant enzyme R119A, at pH 8.5, temperature not specified in the publication) [Salmonella enterica subsp. enterica serovar Typhimurium]; 1.6 mM for H2O2 (pH 8.5, 30°C, mutant enzyme T43V) [Salmonella enterica subsp. enterica serovar Typhimurium]; 1.6 mM for H2O2 (mutant enzyme T43V, at pH 8.5, temperature not specified in the publication) [Salmonella enterica subsp. enterica serovar Typhimurium]
kcat: 0.4 s-1 for H2O2 (pH 8.5, 30°C, mutant enzyme C165S) [Salmonella enterica subsp. enterica serovar Typhimurium]; 0.4 s-1 for H2O2 (mutant enzyme C165S, at pH 8.5, temperature not specified in the publication) [Salmonella enterica subsp. enterica serovar Typhimurium]; 0.73 s-1 for H2O2 (pH 8.5, 30°C, mutant enzyme E49Q) [Salmonella enterica subsp. enterica serovar Typhimurium]; 0.73 s-1 for H2O2 (mutant enzyme E49Q, at pH 8.5, temperature not specified in the publication) [Salmonella enterica subsp. enterica serovar Typhimurium]; 2.8 s-1 for H2O2 (pH 8.5, 30°C, mutant enzyme T43V) [Salmonella enterica subsp. enterica serovar Typhimurium]; 2.8 s-1 for H2O2 (mutant enzyme T43V, at pH 8.5, temperature not specified in the publication) [Salmonella enterica subsp. enterica serovar Typhimurium]; 3.8 s-1 for H2O2 (pH 8.5, 30°C, mutant enzyme T43A) [Salmonella enterica subsp. enterica serovar Typhimurium]; 3.8 s-1 for H2O2 (mutant enzyme T43A, at pH 8.5, temperature not specified in the publication) [Salmonella enterica subsp. enterica serovar Typhimurium]; 4.8 s-1 for H2O2 (pH 8.5, 30°C, mutant enzyme T77I) [Salmonella enterica subsp. enterica serovar Typhimurium]; 4.8 s-1 for H2O2 (mutant enzyme T77I, at pH 8.5, temperature not specified in the publication) [Salmonella enterica subsp. enterica serovar Typhimurium]; 8.9 s-1 for H2O2 (pH 8.5, 30°C, mutant enzyme T43S) [Salmonella enterica subsp. enterica serovar Typhimurium]; 8.9 s-1 for H2O2 (mutant enzyme T43S, at pH 8.5, temperature not specified in the publication) [Salmonella enterica subsp. enterica serovar Typhimurium]; 9.6 s-1 for H2O2 (pH 8.5, 30°C, mutant enzyme W169F) [Salmonella enterica subsp. enterica serovar Typhimurium]; 9.6 s-1 for H2O2 (mutant enzyme W169F, at pH 8.5, temperature not specified in the publication) [Salmonella enterica subsp. enterica serovar Typhimurium]; 11.7 s-1 for H2O2 (pH 8.5, 30°C, mutant enzyme R119A) [Salmonella enterica subsp. enterica serovar Typhimurium]; 11.7 s-1 for H2O2 (mutant enzyme R119A, at pH 8.5, temperature not specified in the publication) [Salmonella enterica subsp. enterica serovar Typhimurium]; 19 s-1 for H2O2 (pH 8.0, 30°C, mutant enzyme W81F) [Salmonella enterica subsp. enterica serovar Typhimurium]; 19 s-1 for H2O2 (mutant enzyme W81F, at pH 8.0, temperature not specified in the publication) [Salmonella enterica subsp. enterica serovar Typhimurium]; 40 s-1 for H2O2 (pH 8.5, 30°C, wild-type enzyme) [Salmonella enterica subsp. enterica serovar Typhimurium]; 40 s-1 for H2O2 (wild type enzyme, at pH 8.5, temperature not specified in the publication) [Salmonella enterica subsp. enterica serovar Typhimurium]; 61 s-1 for H2O2 (pH 8.5, 30°C, mutant enzyme T77V) [Salmonella enterica subsp. enterica serovar Typhimurium]; 61 s-1 for H2O2 (mutant enzyme T77V, at pH 8.5, temperature not specified in the publication) [Salmonella enterica subsp. enterica serovar Typhimurium]
kcat/KM: 0.99 mM-1 s-1 for H2O2 (mutant enzyme E49Q, at pH 8.5, temperature not specified in the publication) [Salmonella enterica subsp. enterica serovar Typhimurium]; 1.8 mM-1 s-1 for H2O2 (pH 8.5, 30°C, mutant enzyme T43V) [Salmonella enterica subsp. enterica serovar Typhimurium]; 1.8 mM-1 s-1 for H2O2 (mutant enzyme T43V, at pH 8.5, temperature not specified in the publication) [Salmonella enterica subsp. enterica serovar Typhimurium]; 8 mM-1 s-1 for H2O2 (pH 8.5, 30°C, mutant enzyme R119A) [Salmonella enterica subsp. enterica serovar Typhimurium]; 8 mM-1 s-1 for H2O2 (mutant enzyme R119A, at pH 8.5, temperature not specified in the publication) [Salmonella enterica subsp. enterica serovar Typhimurium]; 99 mM-1 s-1 for H2O2 (pH 8.5, 30°C, mutant enzyme E49Q) [Salmonella enterica subsp. enterica serovar Typhimurium]; 110 mM-1 s-1 for H2O2 (pH 8.5, 30°C, mutant enzyme T43A) [Salmonella enterica subsp. enterica serovar Typhimurium]; 110 mM-1 s-1 for H2O2 (mutant enzyme T43A, at pH 8.5, temperature not specified in the publication) [Salmonella enterica subsp. enterica serovar Typhimurium]; 270 mM-1 s-1 for H2O2 (pH 8.5, 30°C, mutant enzyme C165S) [Salmonella enterica subsp. enterica serovar Typhimurium]; 270 mM-1 s-1 for H2O2 (mutant enzyme C165S, at pH 8.5, temperature not specified in the publication) [Salmonella enterica subsp. enterica serovar Typhimurium]; 310 mM-1 s-1 for H2O2 (pH 8.5, 30°C, mutant enzyme W169F) [Salmonella enterica subsp. enterica serovar Typhimurium]; 310 mM-1 s-1 for H2O2 (mutant enzyme W169F, at pH 8.5, temperature not specified in the publication) [Salmonella enterica subsp. enterica serovar Typhimurium]; 340 mM-1 s-1 for H2O2 (pH 8.5, 30°C, mutant enzyme T77I) [Salmonella enterica subsp. enterica serovar Typhimurium]; 340 mM-1 s-1 for H2O2 (mutant enzyme T77I, at pH 8.5, temperature not specified in the publication) [Salmonella enterica subsp. enterica serovar Typhimurium]; 7200 mM-1 s-1 for H2O2 (pH 8.0, 30°C, mutant enzyme W81F) [Salmonella enterica subsp. enterica serovar Typhimurium]; 7200 mM-1 s-1 for H2O2 (mutant enzyme W81F, at pH 8.0, temperature not specified in the publication) [Salmonella enterica subsp. enterica serovar Typhimurium]; 23000 mM-1 s-1 for H2O2 (pH 8.5, 30°C, mutant enzyme T43S) [Salmonella enterica subsp. enterica serovar Typhimurium]; 23000 mM-1 s-1 for H2O2 (mutant enzyme T43S, at pH 8.5, temperature not specified in the publication) [Salmonella enterica subsp. enterica serovar Typhimurium]; 47000 mM-1 s-1 for H2O2 (pH 8.5, 30°C, wild-type enzyme) [Salmonella enterica subsp. enterica serovar Typhimurium]; 47000 mM-1 s-1 for H2O2 (wild type enzyme, at pH 8.5, temperature not specified in the publication) [Salmonella enterica subsp. enterica serovar Typhimurium]; 55000 mM-1 s-1 for H2O2 (pH 8.5, 30°C, mutant enzyme T77V) [Salmonella enterica subsp. enterica serovar Typhimurium]; 55000 mM-1 s-1 for H2O2 (mutant enzyme T77V, at pH 8.5, temperature not specified in the publication) [Salmonella enterica subsp. enterica serovar Typhimurium]
Variants: C165S (kcat/Km for H2O2 is 192fold lower than wild-type value) [Salmonella enterica subsp. enterica serovar Typhimurium]; C165S (the mutant shows 0.52% activity with H2O2 compared to the wild type enzyme) [Salmonella enterica subsp. enterica serovar Typhimurium]; E49Q (kcat/Km for H2O2 is 47619fold lower than wild-type value. Mutations destabilizes decamers in the reduced form) [Salmonella enterica subsp. enterica serovar Typhimurium]; E49Q (the mutation lowers catalytic efficiency with hydrogen peroxide by 4-5 orders of magnitude, but does not affect reactivity toward their reductant, AhpF. The mutant shows 0.0021% activity with H2O2 compared to the wild type enzyme) [Salmonella enterica subsp. enterica serovar Typhimurium]; R119A (kcat/Km for H2O2 is 5882fold lower than wild-type value. Mutations destabilizes decamers in the reduced form) [Salmonella enterica subsp. enterica serovar Typhimurium]; R119A (the mutation lowers catalytic efficiency with hydrogen peroxide by 4-5 orders of magnitude, but does not affect reactivity toward their reductant, AhpF. The mutant shows 0.017% activity with H2O2 compared to the wild type enzyme) [Salmonella enterica subsp. enterica serovar Typhimurium]; T43A (kcat/Km for H2O2 is 434fold lower than wild-type value) [Salmonella enterica subsp. enterica serovar Typhimurium]; T43A (the mutant exhibits stabilized decamers and is more efficiently reduced by AhpF than wild type enzyme. The mutant shows 0.23% activity with H2O2 compared to the wild type enzyme) [Salmonella enterica subsp. enterica serovar Typhimurium]; T43S (kcat/Km for H2O2 is 2fold lower than wild-type value. Mutation stabilizes oxidized decameric form) [Salmonella enterica subsp. enterica serovar Typhimurium]; T43S (the mutant exhibits stabilized decamers and is more efficiently reduced by AhpF than wild type enzyme. The mutant shows 48% activity with H2O2 compared to the wild type enzyme) [Salmonella enterica subsp. enterica serovar Typhimurium]; T43V (kcat/Km for H2O2 is 26315fold lower than wild-type value. Mutations destabilizes decamers in the reduced form. Mutation stabilizes oxidized decameric form) [Salmonella enterica subsp. enterica serovar Typhimurium]; T43V (the mutation lowers catalytic efficiency with hydrogen peroxide by 4-5 orders of magnitude, but does not affect reactivity toward their reductant, AhpF. The mutant shows 0.0038% activity with H2O2 compared to the wild type enzyme) [Salmonella enterica subsp. enterica serovar Typhimurium]; T77I (kcat/Km for H2O2 is 139fold lower than wild-type value) [Salmonella enterica subsp. enterica serovar Typhimurium]; T77I (the mutant shows 0.72% activity with H2O2 compared to the wild type enzyme) [Salmonella enterica subsp. enterica serovar Typhimurium]; T77V (kcat/Km for H2O2 is 83% comared to wild-type value. Mutation stabilizes reduced and oxidized decameric form) [Salmonella enterica subsp. enterica serovar Typhimurium]; T77V (the mutant exhibits stabilized decamers and is more efficiently reduced by AhpF than wild type enzyme. The mutant shows 120% activity with H2O2 compared to the wild type enzyme) [Salmonella enterica subsp. enterica serovar Typhimurium]; W169F (kcat/Km for H2O2 is 151fold lower than wild-type value) [Salmonella enterica subsp. enterica serovar Typhimurium]; W169F (the mutant shows 0.66% activity with H2O2 compared to the wild type enzyme) [Salmonella enterica subsp. enterica serovar Typhimurium]; W81F (kcat/Km for H2O2 is 6.7fold lower than wild-type value) [Salmonella enterica subsp. enterica serovar Typhimurium]; W81F (the mutant shows 15% activity with H2O2 compared to the wild type enzyme) [Salmonella enterica subsp. enterica serovar Typhimurium]
Crystal structure: hanging drop method [Salmonella enterica subsp. enterica serovar Typhimurium]

Alharbi, A.; Rabadi, S.M.; Alqahtani, M.; Marghani, D.; Worden, M.; Ma, Z.; Malik, M.; Bakshi, C.S. Role of peroxiredoxin of the AhpC/TSA family in antioxidant defense mechanisms of Francisella tularensis (2019), PLoS One, 14, e0213699 .
Organisms: Francisella tularensis subsp. holarctica, Francisella tularensis subsp. holarctica LVS, Francisella tularensis subsp. tularensis, Francisella tularensis subsp. tularensis SchuS4
Function: malfunction (the enzyme-deficient mutant is attenuated for intramacrophage growth) [Francisella tularensis subsp. tularensis]; malfunction (the enzyme-deficient mutant reveals enhanced sensitivities towards superoxide-generating compounds as indicated by significantly larger zones of inhibition around the discs impregnated with menadione, pyrogallol and paraquat as compared to those observed for wild type enzyme. The enzyme-deficient mutant exhibits enhanced sensitivity towards reactive nitrogen species, organic peroxides and H2O2, does not exhibit intramacrophage growth defect but is attenuated for virulence in mice) [Francisella tularensis subsp. holarctica]; physiological function (AhpC of Francisella tularensis LVS confers resistance against a wide range of reactive oxygen and nitrogen species, and serves as a virulence factor) [Francisella tularensis subsp. holarctica]; physiological function (in highly virulent Francisella tularensis SCHU S4 strain, AhpC serves as a key antioxidant enzyme and contributes to its robust oxidative and nitrosative stress resistance, and intramacrophage survival) [Francisella tularensis subsp. tularensis]; physiological function (the enzyme confers resistance against a wide range of reactive oxygen and nitrogen species, and serves as a virulence factor) [Francisella tularensis subsp. holarctica]; physiological function (the enzyme serves as a key antioxidant enzyme and contributes to its robust oxidative and nitrosative stress resistance, and intramacrophage survival) [Francisella tularensis subsp. tularensis]

Hong, S.H.; Singh, S.; Tripathi, B.N.; Mondal, S.; Lee, S.; Jung, H.S.; Cho, C.; Kaur, S.; Kim, J.H.; Lee, S.; Bai, H.W.; Bae, H.J.; Lee, S.Y.; Lee, S.S.; Chung, B.Y. Functional properties and the oligomeric state of alkyl hydroperoxide reductase subunit F (AhpF) in Pseudomonas aeruginosa (2020), Protoplasma, 257, 807-817 .
Organisms: Pseudomonas aeruginosa
Function: physiological function (dual function of Pseudomonas aeruginosa AhpF (PaAhpF) as a reductase and a molecular chaperone. The reductase and foldase chaperone function of PaAhpF predominated for its low-molecular-weight form, whereas the holdase chaperone function of PaAhpF is associated with its high-molecular-weight complex. PaAhpF has multiple function in controlling oxidative and heat stresses in Pseudomonas aeruginosa resistance to oxidative and heat stress)
Molecular weight: 57000 Da (reducing and non-reducing SDS-PAGE); 158000 Da (gel filtration, low-molecular-weight complex); 660000 Da (gel filtration, high-molecular-weight complex)
Cloning: expression in Escherichia coli

Lou, H.; Li, X.; Guo, F.; Ding, M.; Hu, Y.; Chen, H.; Yan, J. Evaluations of alkyl hydroperoxide reductase B cell antigen epitope as a potential epitope vaccine against Campylobacter jejuni (2019), Saudi J. Biol. Sci., 26, 1117-1122 .
Organisms: Campylobacter jejuni, Campylobacter jejuni ATCC 700819
Subunits: x * 48000, SDS-PAGE [Campylobacter jejuni]
Molecular weight: 48000 Da (SDS-PAGE) [Campylobacter jejuni]
Application: medicine (epitope AhpC4-16 shows effective protective role against Campylobacter jejuni and is a candidate epitope of vaccine against this pathogen) [Campylobacter jejuni]

Guo, S.H.; Wang, H.F.; Nian, Z.G.; Wang, Y.D.; Zeng, Q.Y.; Zhang, G. Immunization with alkyl hydroperoxide reductase subunit C reduces Fusobacterium nucleatum load in the intestinal tract (2017), Sci. Rep., 7, 10566 .
Organisms: Fusobacterium nucleatum, Fusobacterium nucleatum ATCC 25586
Cloning: expression in Escherichia coli BL21 [Fusobacterium nucleatum]
Application: medicine (the use of AhpC as a potential vaccine candidate against inhabitation or infection of Fusobacterium nucleatum in the intestinal tract, which can provide a practical strategy for the prevention of colorectal cancer associated with Fusobacterium nucleatum infection) [Fusobacterium nucleatum]

Kamariah, N.; Eisenhaber, B.; Eisenhaber, F.; Grüber, G. Molecular mechanism of the Escherichia coli AhpC in the function of a chaperone under heat-shock conditions (2018), Sci. Rep., 8, 14151 .
Organisms: Escherichia coli
Function: physiological function (alkyl hydroperoxide reductase subunit C acquires chaperone activity under heat stress. High-molecular-weight oligomer formation and the chaperone-like activity of oxidized AhpC depend on the incubation temperature and the period of incubation)
Subunits: decamer (the redox state of AhpC is a key factor determining the dimer-decamer equilibrium. at 25 °C exists predominantly as a decamer); dimer (the redox state of AhpC is a key factor determining the dimer-decamer equilibrium. at 25 °C exists predominantly as a decamer); oligomer (heat induces oligomerization of AhpC. At 53°C the oxidized AhpC forms an high-molecular-weight oligomer with a molecular mass of about 2.0-3.0 MDa, corresponding to 100-150 subunits)
Molecular weight: 38000 Da (dimer, gel filtration); 195000 Da (decamer, gel filtration)

Pan, A.; Balakrishna, A.; Nartey, W.; Kohlmeier, A.; Dip, P.; Bhushan, S.; Grueber, G. Atomic structure and enzymatic insights into the vancomycin-resistant Enterococcus faecalis (V583) alkylhydroperoxide reductase subunit C (2018), Free Radic. Biol. Med., 115, 252-265 .
Organisms: Enterococcus faecalis
Natural substrates and products: NADH + H2O2 + H+ -> NAD+ + 2 H2O
Subunits: decamer

Toh, Y.K.; Shin, J.; Balakrishna, A.M.; Kamariah, N.; Grueber, A.; Eisenhaber, F.; Eisenhaber, B.; Grueber, G. Effect of the additional cysteine 503 of vancomycin-resistant Enterococcus faecalis (V583) alkylhydroperoxide reductase subunit F (AhpF) and the mechanism of AhpF and subunit C assembling (2019), Free Radic. Biol. Med., 138, 10-22 .
Organisms: Enterococcus faecalis
Natural substrates and products: NADH + H2O2 + H+ -> NAD+ + 2 H2O
Variants: C13N (the mutant shows reduced activity compared to the wild type enzyme); C13N/C66V (the mutant shows reduced activity compared to the wild type enzyme); C66V (the mutant shows reduced activity compared to the wild type enzyme)
Cloning: expressed in Escherichia coli BL21(DE3) cells
Purification: Ni-NTA agarose column chromatography and Superdex 200 gel filtration

Zhang, B.; Gu, H.; Yang, Y.; Bai, H.; Zhao, C.; Si, M.; Su, T.; Shen, X. Molecular mechanisms of AhpC in resistance to oxidative stress in Burkholderia thailandensis (2019), Front. Microbiol., 10, 1483 .
Organisms: Burkholderia thailandensis
Substrates and products: AhpD directly interacts with the enzyme as an electron donor, and the conserved Cys residues in active site of AhpD are important for enzyme reduction; NADH + cumene hydroperoxide + H+ -> ?; NADH + H2O2 + H+ -> NAD+ + 2 H2O; NADH + peroxynitrite + H+ -> ?; NADH + tert-butyl hydroperoxide + H+ -> ?
KM: 0.0692 mM for cumene hydroperoxide (in the presence of AhpD as reducing system, at pH 7.4 and 25°C); 0.0978 mM for tert-butyl hydroperoxide (in the presence of AhpD as reducing system, at pH 7.4 and 25°C); 0.1473 mM for cumene hydroperoxide (in the presence of thioredoxin C as reducing system, at pH 7.4 and 25°C); 0.1934 mM for H2O2 (in the presence of AhpD as reducing system, at pH 7.4 and 25°C); 0.2025 mM for tert-butyl hydroperoxide (in the presence of thioredoxin C as reducing system, at pH 7.4 and 25°C); 0.3479 mM for H2O2 (in the presence of thioredoxin C as reducing system, at pH 7.4 and 25°C)
kcat: 3.6 s-1 for H2O2 (in the presence of thioredoxin C as reducing system, at pH 7.4 and 25°C); 7.1 s-1 for H2O2 (in the presence of AhpD as reducing system, at pH 7.4 and 25°C); 9.5 s-1 for tert-butyl hydroperoxide (in the presence of thioredoxin C as reducing system, at pH 7.4 and 25°C); 11.6 s-1 for cumene hydroperoxide (in the presence of thioredoxin C as reducing system, at pH 7.4 and 25°C); 26.1 s-1 for tert-butyl hydroperoxide (in the presence of AhpD as reducing system, at pH 7.4 and 25°C); 29.7 s-1 for cumene hydroperoxide (in the presence of AhpD as reducing system, at pH 7.4 and 25°C)
kcat/KM: 10 mM-1 s-1 for H2O2 (in the presence of thioredoxin C as reducing system, at pH 7.4 and 25°C); 36 mM-1 s-1 for H2O2 (in the presence of AhpD as reducing system, at pH 7.4 and 25°C); 47 mM-1 s-1 for tert-butyl hydroperoxide (in the presence of thioredoxin C as reducing system, at pH 7.4 and 25°C); 79 mM-1 s-1 for cumene hydroperoxide (in the presence of thioredoxin C as reducing system, at pH 7.4 and 25°C); 267 mM-1 s-1 for tert-butyl hydroperoxide (in the presence of AhpD as reducing system, at pH 7.4 and 25°C); 429 mM-1 s-1 for cumene hydroperoxide (in the presence of AhpD as reducing system, at pH 7.4 and 25°C)
Function: malfunction (enzyme deletion affects the survival rate of Burkholderia thailandensis in response to peroxynitrite); metabolism (the enzyme plays an important role in peroxides and peroxynitrite damage response)
Variants: C171S/C173S (inactive); C57S (inactive); C57S/C171S (inactive); C57S/C173S (inactive)
Cloning: expressed in Escherichia coli BL21(DE3) cells
Purification: Ni-NTA agarose column chromatography

Wan, F.; Yin, J.; Sun, W.; Gao, H. Oxidized OxyR up-regulates AhpCF expression to suppress plating defects of oxyR- and catalase-deficient strains (2019), Front. Microbiol., 10, 439 .
Organisms: Shewanella oneidensis, Shewanella oneidensis ATCC 700550
Natural substrates and products: NADH + H2O2 + H+ -> NAD+ + 2 H2O [Shewanella oneidensis, Shewanella oneidensis ATCC 700550]
Substrates and products: NADH + H2O2 + H+ -> NAD+ + 2 H2O [Shewanella oneidensis, Shewanella oneidensis ATCC 700550]
Function: physiological function the enzyme is a particularly important peroxidase in oxidative stress resistance in Shewanella, not only playing a compensatory role for catalase, but also by itself providing sufficient protection from killing of H2O2 generated abiotically [Shewanella oneidensis]

Wan, F.; Feng, X.; Yin, J.; Gao, H. Distinct H2O2-scavenging system in Yersinia pseudotuberculosis KatG and AhpC act together to scavenge endogenous hydrogen peroxide (2021), Front. Microbiol., 12, 626874 .
Organisms: Yersinia pseudotuberculosis, Yersinia pseudotuberculosis YPIII
Natural substrates and products: NADH + H2O2 + H+ -> NAD+ + 2 H2O [Yersinia pseudotuberculosis, Yersinia pseudotuberculosis YPIII]
Function: physiological function (the enzyme and catalase KatG act together to scavenge endogenous hydrogen peroxide. The enzyme has little effect on protecting cells against toxicity of organic peroxides) [Yersinia pseudotuberculosis]

Feng, X.; Guo, K.; Gao, H. Plasticity of the peroxidase AhpC links multiple substrates to diverse disulfide-reducing pathways in Shewanella oneidensis (2020), J. Biol. Chem., 295, 11118-11130 .
Organisms: Shewanella oneidensis
Natural substrates and products: NADH + ROOH + H+ -> NAD+ + 2 ROH
Substrates and products: intact enzyme can be recycled only by its cognate reductase AhpF; NADH + cumene hydroperoxide + H+ -> ?; NADH + ethyl hydroperoxide + H+ -> ?; NADH + H2O2 + H+ -> NAD+ + 2 H2O; NADH + tert-butyl hydroperoxide + H+ -> ?
Variants: C168S (the mutant retains a significant share of H2O2-reducing activity)

Enzyme: EC 1.11.1.26: NADH-dependent peroxiredoxin.
Synonyms: AhpC, AhpF, AhpR, alkyl hydroperoxide reductase, alkylhydroperoxide reductase, Prx
BRENDA pathways: non-pathway related
Logan 2000, Protein: YT-1 [Thermus aquaticus, Thermus aquaticus YT-1]
Logan 2000, Names used: Prx [Thermus aquaticus]
Dip 2014, Protein: ahpC (P0AE08), ahpF (P35340) (P0AE08: subunit C (ahpC), P35340: subunit F (ahpF)) [Escherichia coli, Escherichia coli K12]
Dip 2014, Names used: AhpC (gene name of subunit C) [Escherichia coli]; AhpF (gene name of subunit f) [Escherichia coli]; AhpR [Escherichia coli]; alkylhydroperoxide reductase [Escherichia coli]
Nartey 2015, Protein: ahpC (P0AE08), ahpF (P35340) (P0AE08: subunit C (ahpC), P35340: subunit F (ahpF)) [Escherichia coli, Escherichia coli K12]
Nelson 2018, Protein: ahpC (P0A251) [Salmonella enterica subsp. enterica serovar Typhimurium, Salmonella enterica subsp. enterica serovar Typhimurium ATCC 700720]
Nelson 2018, Names used: AhpC [Salmonella enterica subsp. enterica serovar Typhimurium]
Alharbi 2019, Protein: A0A0B3VNJ6 [Francisella tularensis subsp. holarctica, Francisella tularensis subsp. holarctica LVS, Francisella tularensis subsp. tularensis]
Alharbi 2019, Names used: AhpC [Francisella tularensis subsp. holarctica, Francisella tularensis subsp. tularensis]; FTL_1015 [Francisella tularensis subsp. holarctica]; FTT_0557 [Francisella tularensis subsp. tularensis]
Hong 2020, Protein: ahpF (Q9I6Z2)
Hong 2020, Names used: AhpF; alkyl hydroperoxide reductase subunit F
Lou 2019, Protein: ahpC (Q0PBH5) [Campylobacter jejuni, Campylobacter jejuni ATCC 700819]
Lou 2019, Names used: AhpC [Campylobacter jejuni]
Guo 2017, Protein: ahpC (Q8R6D3) [Fusobacterium nucleatum, Fusobacterium nucleatum ATCC 25586]
Guo 2017, Names used: AhpC [Fusobacterium nucleatum]; alkyl hydroperoxide reductase subunit C [Fusobacterium nucleatum]
Kamariah 2018, Names used: AhpC; alkyl hydroperoxide reductase subunit C
Pan 2018, Protein: ahpC (H7C7A0)
Pan 2018, Names used: AhpC; alkylhydroperoxide reductase subunit C
Toh 2019, Names used: AhpC; alkylhydroperoxide reductase
Zhang 2019, Protein: BTH_I2092 (Q2SWT3)
Zhang 2019, Names used: AhpC; alkyl hydroperoxide reductase subunit C
Wan 2019, Names used: AhpCF [Shewanella oneidensis]; alkyl hydroperoxidase [Shewanella oneidensis]; NADH peroxidase [Shewanella oneidensis]
Wan 2021, Names used: AhpC (the peroxidatic component of AhpR) [Yersinia pseudotuberculosis]; AhpR [Yersinia pseudotuberculosis]; alkyl hydroperoxide reductase [Yersinia pseudotuberculosis]; NADH peroxidase alkyl hydroperoxide reductase [Yersinia pseudotuberculosis]; peroxiredoxin C [Yersinia pseudotuberculosis]
Feng 2020, Names used: AhpC; alkyl hydroperoxide reductase